MNXR144560: UGT1_BS

Reaction: 100 UDP + m12dg_BS = 100 UDP-alpha-D-glucose + 1,2-Diacyl-sn-glycerol
Not balanced or not checked.
Compounds:
- UDP (MNXM1102128; chebi:58223), C9H11N2O12P2, charge -3, SMILES O=C1C=CN([C@@H]2O[C@H](COP(=O)([O-])OP(=O)([O-])[O-])[C@@H](O)[C@H]2O)C(=O)N1
- m12dg_BS (MNXM8852; seedM:cpd11450)
- UDP-alpha-D-glucose (MNXM1364019; chebi:58885), C15H22N2O17P2, charge -2, SMILES O=C1C=CN([C@@H]2O[C@H](COP(=O)([O-])OP(=O)([O-])O[C@H]3O[C@H](CO)[C@@H](O)[C@H](O)[C@H]3O)[C@@H](O)[C@H]2O)C(=O)N1
- 1,2-Diacyl-sn-glycerol (MNXM738571; seedM:cpd11423), C5H6O5*2, charge 0, SMILES [*]C(=O)OCC(CO)OC([*])=O

The same reaction in each source database:
- ModelSEED rxn05283 (UGT1_BS; UDP-glucosyltransferase (monoglucosyl)): UDP-glucose + 0.01 1,2-Diacyl-sn-glycerol = UDP + H+ + 0.01 m12dg_BS
